Stizolobate (cpd03600) in ModelSEED biochemistry

formula C9H8NO6, charge -1, mass 226.0; SMILES [NH3+][C@@H](Cc1cc(C(=O)[O-])oc(=O)c1)C(=O)[O-]; InChIKey KQZBVNZAEQASKU-YFKPBYRVSA-M

Synonyms: Stizolobic acid; stizolobic acid

KEGG C06047; MetaCyc CPD-13905

Formed in:
- 4-(L-Alanin-3-yl)-2-hydroxy-cis,cis-muconate 6-semialdehyde + Acceptor <=> Stizolobate + Donor-H2 (rxn46165)
- 4-(L-Alanin-3-yl)-2-hydroxy-cis,cis-muconate 6-semialdehyde + NAD-P-OR-NOP <=> H+ + Stizolobate + NADH-P-OR-NOP (rxn59559)
Consumed in:
- NADH + H+ + Stizolobate => NAD + 4-(L-Alanin-3-yl)-2-hydroxy-cis,cis-muconate 6-semialdehyde (rxn03153, EC 1.13.11.29)
- NADPH + H+ + Stizolobate => NADP + 4-(L-Alanin-3-yl)-2-hydroxy-cis,cis-muconate 6-semialdehyde (rxn03154, EC 1.13.11.29)
- 2 H+ + Stizolobate => 4-(L-Alanin-3-yl)-2-hydroxy-cis,cis-muconate 6-semialdehyde (rxn23207)